# 3-Ethylmalate
KEGG compound C01989

Properties
* Formula: C6H10O5
* Exact mass: 162.0528
* Mol weight: 162.14

Reactions
* 3-Ethylmalate + CoA <=> Butanoyl-CoA + H2O + Glyoxylate (R01180, EC 2.3.3.7)

Pathways
* Glyoxylate and dicarboxylate metabolism (map00630)

Cross-references
* PubChem: 5086
* ChEBI: 15591
* J-GLOBAL: J1.306.755D
